Organism: Streptococcus thermophilus (strain ATCC BAA-491 / LMD-9)

Sub-pathway: D-glyceraldehyde 3-phosphate and acetaldehyde from 2-deoxy-alpha-D-ribose 1-phosphate
Step 1 of 2: Phosphopentomutase, gene deoB (STER_1077), UniProt Q03KJ9, EC 5.4.2.7
  2-deoxy-alpha-D-ribose 1-phosphate = 2-deoxy-D-ribose 5-phosphate [RHEA:27658]
  alpha-D-ribose 1-phosphate = D-ribose 5-phosphate [RHEA:18793]
  Cofactors: Mn(2+)
  Location: Cytoplasm
  Function: Isomerase that catalyzes the conversion of deoxy-ribose 1-phosphate (dRib-1-P) and ribose 1-phosphate (Rib-1-P) to deoxy-ribose 5-phosphate (dRib-5-P) and ribose 5-phosphate (Rib-5-P), respectively.
  Evidence for the pathway: by sequence model

Pathway: 2-deoxy-D-ribose 1-phosphate degradation (carbohydrate degradation) in Streptococcus thermophilus (strain ATCC BAA-491 / LMD-9).
